MNXR115271: deoxyribonuclease (pyrimidine dimer)

Reaction: a 5'-phospho-[DNA] (MNXM14929) = a DNA with cyclobutane pyrimidine dimer (MNXM17370) + H2O (WATER)
Not balanced or not checked.
Compounds:
- a 5'-phospho-[DNA] (MNXM14929; metacycM:5-Phospho-DNA), C5H7O9P2*2, charge -3, SMILES [*]OP(=O)([O-])O[C@H]1C[C@H]([*])O[C@@H]1COP(=O)([O-])[O-]
- a DNA with cyclobutane pyrimidine dimer (MNXM17370; metacycM:DNA-With-Cyclobutane-Pyrimidine-Dimers)
- H2O (WATER; mnx:WATER), H2O, charge 0, SMILES [H]O[H]
EC numbers: 3.1.25.1 (deoxyribonuclease (pyrimidine dimer))

The same reaction in each source database:
- MetaCyc 3.1.25.1-RXN: a DNA with cyclobutane pyrimidine dimer + H2O => a 5'-phospho-[DNA]
